# oar-miR-30a-5p

Organism: Ovis aries
Source: miRTarBase
Content: experimentally tested microRNA to target interactions; genes are those of the organism named

Repressed targets with strong evidence (1):
- MYF5 (myogenic factor 5): qRT-PCR, Western blot; PMID 26265755
